MNXR178298: RXN-9116.c

Reaction: 1,7,8-trihydroxy-6-methoxy-2-methylanthraquinone (MNXM32398) = 1,7-dihydroxy-6,8-dimethoxy-2-methylanthraquinone (MNXM32402)
Not balanced or not checked.
Compounds:
- 1,7,8-trihydroxy-6-methoxy-2-methylanthraquinone (MNXM32398; metacycM:CPD-9628), C16H12O6, charge 0, SMILES COC1=CC2=C(C(=O)C3=C(C=CC(C)=C3O)C2=O)C(O)=C1O
- 1,7-dihydroxy-6,8-dimethoxy-2-methylanthraquinone (MNXM32402; metacycM:CPD-9629), C17H14O6, charge 0, SMILES COC1=CC2=C(C(=O)C3=C(C=CC(C)=C3O)C2=O)C(OC)=C1O

The same reaction in each source database:
- ModelSEED rxn28434 (RXN-9116.c): 1,7,8-trihydroxy-6-methoxy-2-methylanthraquinone = 1,7-dihydroxy-6,8-dimethoxy-2-methylanthraquinone
